outer membrane protein assembly factor BamB
KEGG ortholog K17713
Symbol: bamB

Functional classification:
* KEGG Orthology (KO) > Brite Hierarchies > Protein families: signaling and cellular processes > Transporters
* Transporters > Other transporters > Pores ion channels

Genes in model organisms:
* Escherichia coli K-12 MG1655: bamB
* Pseudomonas aeruginosa PAO1: PA3800

Cross-references:
* COG: COG1520
* TC: 1.B.33.1

References:
* Hagan CL and Kahne D. The reconstituted Escherichia coli Bam complex catalyzes multiple rounds of beta-barrel assembly. Biochemistry 50:7444-6 (2011) doi:10.1021/bi2010784
